brassinolide-23-O-glucoside (cpd26659) in ModelSEED biochemistry

formula C34H58O11, charge 0, mass 642.0; SMILES CC(C)[C@H](C)[C@@H](O[C@H]1O[C@H](CO)[C@@H](O)[C@H](O)[C@H]1O)[C@H](O)[C@@H](C)C1CC[C@H]2C3COC(=O)[C@H]4C[C@H](O)[C@H](O)C[C@]4(C)C3CC[C@]12C; InChIKey ZGXCUMDOLQMEFX-GFSZBVRDSA-N

MetaCyc CPDQT-523

Formed in:
- Brassinolide + UDP-GLUCOSE <=> UDP + H+ + brassinolide-23-O-glucoside (rxn27090, EC 2.4.1.-)
- UDP-glucose + Brassinolide <=> UDP + H+ + brassinolide-23-O-glucoside (rxn37544, EC 2.4.1.-)